CDT1 association with the CDC6:ORC:origin complex
Signed pathway graph from Reactome. Organism: Homo sapiens.
Genes (3): CDC6, CDT1, RPS27A

Cdt1:geminin activates or gives rise to (+) geminin:ubiquitin complex; CDT1
UniProt:P62988 RPS27A subunit 1 76 1-76 is released or formed from 26S Proteasome, geminin:ubiquitin complex
UniProt:P62988 RPS27A subunit 1 76 1-76 activates or gives rise to (+) geminin:ubiquitin complex; CDT1
CDT1:CDC6:ORC:origin complex is a complex of CDT1, CDC6:ORC:origin complex